Protein ubiquitination in Mus musculus (Mouse) (part 10 of 12)

Class: Protein modification

Member: E3 ubiquitin-protein ligase TRIM34B, gene Trim34b, UniProt K7N6K2, EC 2.3.2.27
  S-ubiquitinyl-[E2 ubiquitin-conjugating enzyme]-L-cysteine + [acceptor protein]-L-lysine = [E2 ubiquitin-conjugating enzyme]-L-cysteine + N(6)-ubiquitinyl-[acceptor protein]-L-lysine.
  Location: Cytoplasm. Mitochondrion
  Function: Functions as antiviral protein and contributes to the defense against retroviral infections (By similarity). Acts as a capsid-specific restriction factor with the help of TRIM5 and prevents infection from non-host-adapted retroviruses. During influenza A virus infection, promotes programmed cell death by targeting ZBP1 for 'Lys-63'-linked polyubiquitination. In turn, promotes ZBP1 recruitment of RIPK3 to mediate virus-induced programmed necrosis (By similarity). Negatively regulates the function of mitochondria by enhancing mitochondrial depolarization leading to cytochrome c release and mitochondria-dependent apoptosis. Also promotes the formation of multinucleated giant cells by means of cell fusion and phagocytosis in epithelial cells (By similarity). Regulates intestinal inflammation by controlling the exocytosis of the major component of colonic mucus MUC2 from colonic goblet cells (PubMed:32094504).
  Evidence for the pathway: by similarity
Member: E3 ubiquitin-protein ligase TRIM35, gene Trim35, UniProt Q8C006, EC 2.3.2.27
  S-ubiquitinyl-[E2 ubiquitin-conjugating enzyme]-L-cysteine + [acceptor protein]-L-lysine = [E2 ubiquitin-conjugating enzyme]-L-cysteine + N(6)-ubiquitinyl-[acceptor protein]-L-lysine.
  Location: Cytoplasm. Nucleus
Member: E3 ubiquitin-protein ligase TRIM37, gene Trim37, UniProt Q6PCX9, EC 2.3.2.27
  S-ubiquitinyl-[E2 ubiquitin-conjugating enzyme]-L-cysteine + [acceptor protein]-L-lysine = [E2 ubiquitin-conjugating enzyme]-L-cysteine + N(6)-ubiquitinyl-[acceptor protein]-L-lysine.
  Location: Chromosome. Cytoplasm, perinuclear region. Peroxisome membrane; Peripheral membrane protein
  Function: E3 ubiquitin-protein ligase required to prevent centriole reduplication (By similarity). Probably acts by ubiquitinating positive regulators of centriole reduplication (By similarity). Mediates monoubiquitination of 'Lys-119' of histone H2A (H2AK119Ub), a specific tag for epigenetic transcriptional repression: associates with some Polycomb group (PcG) multiprotein PRC2-like complex and mediates repression of target genes (PubMed:25470042). Also acts as a positive regulator of peroxisome import by mediating monoubiquitination of PEX5 at 'Lys-472': monoubiquitination promotes PEX5 stabilitation by preventing its polyubiquitination and degradation by the proteasome (By similarity).
  Evidence for the pathway: experimental (PMID:25470042)
Member: E3 ubiquitin-protein ligase TRIM38, gene Trim38, UniProt Q5SZ99, EC 2.3.2.27, 2.3.2.-
  S-ubiquitinyl-[E2 ubiquitin-conjugating enzyme]-L-cysteine + [acceptor protein]-L-lysine = [E2 ubiquitin-conjugating enzyme]-L-cysteine + N(6)-ubiquitinyl-[acceptor protein]-L-lysine. PMID:22539786, PMID:26392463
  Location: Cytoplasm
  Evidence for the pathway: experimental (PMID:22539786, PMID:26392463)
Member: E3 ubiquitin-protein ligase TRIM39, gene Trim39, UniProt Q9ESN2, EC 2.3.2.27
  S-ubiquitinyl-[E2 ubiquitin-conjugating enzyme]-L-cysteine + [acceptor protein]-L-lysine = [E2 ubiquitin-conjugating enzyme]-L-cysteine + N(6)-ubiquitinyl-[acceptor protein]-L-lysine.
  Location: Cytoplasm, cytosol. Mitochondrion. Nucleus
  Function: E3 ubiquitin-protein ligase (By similarity). May facilitate apoptosis by inhibiting APC/C-Cdh1-mediated poly-ubiquitination and subsequent proteasome-mediated degradation of the pro-apoptotic protein MOAP1 (By similarity). Regulates the G1/S transition of the cell cycle and DNA damage-induced G2 arrest by stabilizing CDKN1A/p21 (By similarity). Positively regulates CDKN1A/p21 stability by competing with DTL for CDKN1A/p21 binding, therefore disrupting DCX(DTL) E3 ubiquitin ligase complex-mediated CDKN1A/p21 ubiquitination and degradation (By similarity).
Member: E3 ubiquitin-protein ligase TRIM41, gene Trim41, UniProt Q5NCC3, EC 2.3.2.27
  S-ubiquitinyl-[E2 ubiquitin-conjugating enzyme]-L-cysteine + [acceptor protein]-L-lysine = [E2 ubiquitin-conjugating enzyme]-L-cysteine + N(6)-ubiquitinyl-[acceptor protein]-L-lysine. PMID:33640899
  Location: Cytoplasm. Nucleus
  Evidence for the pathway: experimental (PMID:33640899)
Member: E3 ubiquitin-protein ligase TRIM47, gene Trim47, UniProt Q8C0E3, EC 2.3.2.27
  S-ubiquitinyl-[E2 ubiquitin-conjugating enzyme]-L-cysteine + [acceptor protein]-L-lysine = [E2 ubiquitin-conjugating enzyme]-L-cysteine + N(6)-ubiquitinyl-[acceptor protein]-L-lysine. PMID:29291351
  Location: Cytoplasm. Nucleus
  Function: E3 ubiquitin-protein ligase that mediates the ubiquitination and proteasomal degradation of CYLD. It also mediates the ubiquitination and proteasomal degradation of ADAM17 (By similarity).
  Evidence for the pathway: curator inference (PMID:29291351)
Member: E3 ubiquitin-protein ligase TRIM56, gene Trim56, UniProt Q80VI1, EC 2.3.2.27
  S-ubiquitinyl-[E2 ubiquitin-conjugating enzyme]-L-cysteine + [acceptor protein]-L-lysine = [E2 ubiquitin-conjugating enzyme]-L-cysteine + N(6)-ubiquitinyl-[acceptor protein]-L-lysine. PMID:21074459, PMID:29426904
  Location: Cytoplasm
  Function: E3 ubiquitin-protein ligase that plays a key role in innate antiviral immunity by mediating ubiquitination of CGAS and STING1 (PubMed:21074459, PubMed:29426904). In response to pathogen- and host-derived double-stranded DNA (dsDNA), targets STING1 to 'Lys-63'-linked ubiquitination, thereby promoting its homodimerization, a step required for the production of type I interferon IFN-beta (PubMed:21074459). Also mediates monoubiquitination of CGAS, thereby promoting CGAS oligomerization and subsequent activation (PubMed:29426904). Independently of its E3 ubiquitin ligase activity, positive regulator of TLR3 signaling (By similarity). Potentiates extracellular double stranded RNA (dsRNA)-induced expression of IFNB1 and interferon-stimulated genes ISG15, IFIT1/ISG56, CXCL10, OASL and CCL5/RANTES (By similarity).
  Evidence for the pathway: experimental (PMID:21074459, PMID:29426904)
Member: E3 ubiquitin-protein ligase TRIM58, gene Trim58, UniProt Q5NCC9, EC 2.3.2.27
  S-ubiquitinyl-[E2 ubiquitin-conjugating enzyme]-L-cysteine + [acceptor protein]-L-lysine = [E2 ubiquitin-conjugating enzyme]-L-cysteine + N(6)-ubiquitinyl-[acceptor protein]-L-lysine.
  Function: E3 ubiquitin ligase induced during late erythropoiesis. Directly binds and ubiquitinates the intermediate chain of the microtubule motor dynein (DYNC1LI1/DYNC1LI2), stimulating the degradation of the dynein holoprotein complex. May participate in the erythroblast enucleation process through regulation of nuclear polarization.
  Evidence for the pathway: by similarity
Member: Tripartite motif-containing protein 59, gene Trim59, UniProt Q922Y2, EC 2.3.2.27
  S-ubiquitinyl-[E2 ubiquitin-conjugating enzyme]-L-cysteine + [acceptor protein]-L-lysine = [E2 ubiquitin-conjugating enzyme]-L-cysteine + N(6)-ubiquitinyl-[acceptor protein]-L-lysine. PMID:29467473
  Location: Endoplasmic reticulum membrane; Single-pass membrane protein
  Function: E3 ubiquitin ligase involved in different processes such as development and immune response (PubMed:22588174, PubMed:29467473). Serves as a negative regulator for innate immune signaling pathways by suppressing RLR-induced activation of IRF3/7 and NF-kappa-B via interaction with adapter ECSIT (PubMed:22588174). Regulates autophagy through modulating both the transcription and the ubiquitination of BECN1. On the one hand, regulates the transcription of BECN1 through negatively modulating the NF-kappa-B pathway. On the other hand, regulates TRAF6-mediated 'Lys-63'-linked ubiquitination of BECN1, thus affecting the formation of the BECN1-PIK3C3 complex. In addition, mediates 'Lys-48'-linked ubiquitination of TRAF6 and thereby promotes TRAF6 proteasomal degradation. Also acts as a critical regulator for early embryo development from blastocyst stage to gastrula through modulating F-actin assembly and WASH1 'Lys-63'-linked ubiquitination (PubMed:29467473).
Member: Tripartite motif-containing protein 6, gene Trim6, UniProt Q8BGE7, EC 2.3.2.27
  S-ubiquitinyl-[E2 ubiquitin-conjugating enzyme]-L-cysteine + [acceptor protein]-L-lysine = [E2 ubiquitin-conjugating enzyme]-L-cysteine + N(6)-ubiquitinyl-[acceptor protein]-L-lysine. PMID:22328504
  Location: Cytoplasm
  Function: E3 ubiquitin ligase that plays a crucial role in the activation of the IKBKE-dependent branch of the type I interferon signaling pathway (PubMed:24882218). In concert with the ubiquitin-conjugating E2 enzyme UBE2K, synthesizes unanchored 'Lys-48'-linked polyubiquitin chains that promote the oligomerization and autophosphorylation of IKBKE leading to stimulation of an antiviral response (PubMed:24882218). Also ubiquitinates MYC and inhibits its transcription activation activity, maintaining the pluripotency of embryonic stem cells (PubMed:22328504). Promotes the association of unanchored 'Lys-48'-polyubiquitin chains with DHX16 leading to enhancement of RIGI-mediated innate antiviral immune response (By similarity).
  Evidence for the pathway: experimental (PMID:22328504)
Member: E3 ubiquitin-protein ligase TRIM62, gene Trim62, UniProt Q80V85, EC 2.3.2.27
  S-ubiquitinyl-[E2 ubiquitin-conjugating enzyme]-L-cysteine + [acceptor protein]-L-lysine = [E2 ubiquitin-conjugating enzyme]-L-cysteine + N(6)-ubiquitinyl-[acceptor protein]-L-lysine.
  Location: Cytoplasm
  Function: E3 ubiquitin ligase that plays a role in antifungal immunity by mediating 'Lys-27'-linked ubiquitination of CARD9 downstream of C-type lectin receptors; leading to CARD9 activation, followed by activation of NF-kappa-B and MAP kinase p38 pathways (By similarity). E3 ubiquitin ligase activity is dependent on E2 ubiquitin-conjugating enzyme UBE2D2 (By similarity).
  Evidence for the pathway: by similarity
Member: E3 ubiquitin-protein ligase TRIM63, gene Trim63, UniProt Q38HM4, EC 2.3.2.27
  S-ubiquitinyl-[E2 ubiquitin-conjugating enzyme]-L-cysteine + [acceptor protein]-L-lysine = [E2 ubiquitin-conjugating enzyme]-L-cysteine + N(6)-ubiquitinyl-[acceptor protein]-L-lysine.
  Location: Cytoplasm. Nucleus. Cytoplasm, myofibril, sarcomere, M line. Cytoplasm, myofibril, sarcomere, Z line
Member: E3 ubiquitin-protein ligase TRIM65, gene Trim65, UniProt Q8BFW4, EC 2.3.2.27
  S-ubiquitinyl-[E2 ubiquitin-conjugating enzyme]-L-cysteine + [acceptor protein]-L-lysine = [E2 ubiquitin-conjugating enzyme]-L-cysteine + N(6)-ubiquitinyl-[acceptor protein]-L-lysine.
  Location: Cytoplasm
  Function: E3 ubiquitin ligase that plays a role in several processes including innate immnity, autophagy or inflammation (PubMed:31310649, PubMed:34512673). Negatively regulates miRNAs by modulating the ubiquitination and stability of TNRC6A, a protein involved in RNA-mediated gene silencing by both micro-RNAs (miRNAs) and short interfering RNAs. This ubiquitination results in the suppressed expression of miR-138-5p leading to increased autophagy (By similarity). Upon enteroviral infection, promotes 'Lys-63'-mediated ubiquitination activation of IFIH1/MDA5 leading to innate signaling cascade. Mechanistically, selectively recognizes MDA5 filaments that occur on dsRNAs (By similarity). Also plays a role in limitation of inflammation through different mechanisms. First, promotes 'Lys-48'-mediated ubiquitination of VCAM1 leading to its degradation and limitation of LPS-induced lung inflammation (PubMed:31310649). In addition, negatively regulates inflammasome activation by promoting 'lys48'-linked ubiquitination of NLRP3 which is critical for the inhibition of NLRP3 inflammasome activation in resting macrophages (PubMed:34512673).
  Evidence for the pathway: by similarity
Member: E3 ubiquitin-protein ligase TRIM68, gene Trim68, UniProt Q8K243, EC 2.3.2.27
  S-ubiquitinyl-[E2 ubiquitin-conjugating enzyme]-L-cysteine + [acceptor protein]-L-lysine = [E2 ubiquitin-conjugating enzyme]-L-cysteine + N(6)-ubiquitinyl-[acceptor protein]-L-lysine.
  Location: Cytoplasm, perinuclear region. Nucleus
Member: E3 ubiquitin-protein ligase TRIM69, gene Trim69, UniProt Q80X56, EC 2.3.2.27
  S-ubiquitinyl-[E2 ubiquitin-conjugating enzyme]-L-cysteine + [acceptor protein]-L-lysine = [E2 ubiquitin-conjugating enzyme]-L-cysteine + N(6)-ubiquitinyl-[acceptor protein]-L-lysine.
  Location: Cytoplasm. Nucleus. Nucleus speckle. Cytoplasm, cytoskeleton, microtubule organizing center, centrosome
  Evidence for the pathway: by similarity
Member: E3 ubiquitin-protein ligase TRIM7, gene Trim7, UniProt Q923T7, EC 2.3.2.27
  S-ubiquitinyl-[E2 ubiquitin-conjugating enzyme]-L-cysteine + [acceptor protein]-L-lysine = [E2 ubiquitin-conjugating enzyme]-L-cysteine + N(6)-ubiquitinyl-[acceptor protein]-L-lysine.
  Location: Nucleus. Cytoplasm. Golgi apparatus
  Evidence for the pathway: by similarity
Member: E3 ubiquitin-protein ligase TRIM71, gene Trim71, UniProt Q1PSW8, EC 2.3.2.27
  S-ubiquitinyl-[E2 ubiquitin-conjugating enzyme]-L-cysteine + [acceptor protein]-L-lysine = [E2 ubiquitin-conjugating enzyme]-L-cysteine + N(6)-ubiquitinyl-[acceptor protein]-L-lysine.
  Location: Cytoplasm, P-body
  Function: E3 ubiquitin-protein ligase that cooperates with the microRNAs (miRNAs) machinery and promotes embryonic stem cells proliferation and maintenance (PubMed:19898466). Binds to miRNAs and associates with AGO2, participating in post-transcriptional repression of transcripts such as CDKN1A. Facilitates the G1-S transition to promote rapid embryonic stem cell self-renewal by repressing CDKN1A expression (PubMed:22735451). In addition, participates in post-transcriptional mRNA repression in a miRNA independent mechanism (PubMed:23125361). Required to maintain proliferation and prevent premature differentiation of neural progenitor cells during early neural development: positively regulates FGF signaling by controlling the stability of SHCBP1 (PubMed:22735451). Specific regulator of miRNA biogenesis. miRNA Binds MIR29A hairpin and postranscriptionally modulates MIR29A levels, which indirectly regulates TET proteins expression (By similarity).
Member: Tripartite motif-containing protein 72, gene Trim72, UniProt Q1XH17, EC 2.3.2.27
  S-ubiquitinyl-[E2 ubiquitin-conjugating enzyme]-L-cysteine + [acceptor protein]-L-lysine = [E2 ubiquitin-conjugating enzyme]-L-cysteine + N(6)-ubiquitinyl-[acceptor protein]-L-lysine. PMID:37770719
  Regulation: Specifically binds phosphatidylserine (PubMed:19043407, PubMed:37770719). The binding to phospholipids enhances ubiquitination activity (PubMed:37770719).
  Location: Cell membrane, sarcolemma. Cytoplasmic vesicle membrane
  Evidence for the pathway: experimental (PMID:37770719)
Member: E3 ubiquitin-protein ligase TRIM8, gene Trim8, UniProt Q99PJ2, EC 2.3.2.27
  S-ubiquitinyl-[E2 ubiquitin-conjugating enzyme]-L-cysteine + [acceptor protein]-L-lysine = [E2 ubiquitin-conjugating enzyme]-L-cysteine + N(6)-ubiquitinyl-[acceptor protein]-L-lysine.
  Function: E3 ubiquitin-protein ligase that participates in multiple biological processes including cell survival, differentiation, apoptosis, and in particular, the innate immune response (PubMed:28747347, PubMed:31360105). Participates in the activation of interferon-gamma signaling by promoting proteasomal degradation of the repressor SOCS1 (PubMed:12163497). Plays a positive role in the TNFalpha and IL-1beta signaling pathways. Mechanistically, induces the 'Lys-63'-linked polyubiquitination of MAP3K7/TAK1 component leading to the activation of NF-kappa-B (By similarity). Also modulates STAT3 activity through negative regulation of PIAS3, either by degradation of PIAS3 through the ubiquitin-proteasome pathway or exclusion of PIAS3 from the nucleus (By similarity). Negatively regulates TLR3/4-mediated innate immune response by catalyzing 'Lys-6'- and 'Lys-33'-linked polyubiquitination of TICAM1 and thereby disrupting the TICAM1-TBK1 interaction (PubMed:28747347).
Member: E3 ubiquitin-protein ligase TRIM9, gene Trim9, UniProt Q8C7M3, EC 2.3.2.27
  S-ubiquitinyl-[E2 ubiquitin-conjugating enzyme]-L-cysteine + [acceptor protein]-L-lysine = [E2 ubiquitin-conjugating enzyme]-L-cysteine + N(6)-ubiquitinyl-[acceptor protein]-L-lysine.
  Location: Cytoplasm. Cell projection, dendrite. Cytoplasmic vesicle, secretory vesicle, synaptic vesicle. Synapse. Cytoplasm, cytoskeleton
  Evidence for the pathway: by similarity
Member: Probable E3 ubiquitin-protein ligase TRIML1, gene Triml1, UniProt Q8BVP1, EC 2.3.2.27
  S-ubiquitinyl-[E2 ubiquitin-conjugating enzyme]-L-cysteine + [acceptor protein]-L-lysine = [E2 ubiquitin-conjugating enzyme]-L-cysteine + N(6)-ubiquitinyl-[acceptor protein]-L-lysine.
  Function: Probable E3 ubiquitin-protein ligase which plays an important role in blastocyst development. Involved in progression of blastocyst stage and subsequent embryo development.
Member: E3 ubiquitin-protein ligase TRIP12, gene Trip12, UniProt G5E870, EC 2.3.2.26
  S-ubiquitinyl-[E2 ubiquitin-conjugating enzyme]-L-cysteine + [acceptor protein]-L-lysine = [E2 ubiquitin-conjugating enzyme]-L-cysteine + N(6)-ubiquitinyl-[acceptor protein]-L-lysine.
  Regulation: Preferentially modifies 'Lys-29' in the proximal ubiquitin in a 'Lys-48'-linked di-ubiquitin chain.
  Location: Nucleus, nucleoplasm. Nucleus. Chromosome
  Function: E3 ubiquitin-protein ligase involved in ubiquitin fusion degradation (UFD) pathway and regulation of DNA repair. Part of the ubiquitin fusion degradation (UFD) pathway, a process that mediates ubiquitination of protein at their N-terminus, regardless of the presence of lysine residues in target proteins. Acts as a key regulator of DNA damage response by acting as a suppressor of RNF168, an E3 ubiquitin-protein ligase that promotes accumulation of 'Lys-63'-linked histone H2A and H2AX at DNA damage sites, thereby acting as a guard against excessive spreading of ubiquitinated chromatin at damaged chromosomes. In normal cells, mediates ubiquitination and degradation of isoform p19ARF/ARF of CDKN2A, a lysine-less tumor suppressor required for p53/TP53 activation under oncogenic stress. In cancer cells, however, isoform p19ARF/ARF and TRIP12 are located in different cell compartments, preventing isoform p19ARF/ARF ubiquitination and degradation. Does not mediate ubiquitination of isoform p16-INK4a of CDKN2A. Also catalyzes ubiquitination of NAE1 and SMARCE1, leading to their degradation. Ubiquitination and degradation of target proteins is regulated by interaction with proteins such as MYC, TRADD or SMARCC1, which disrupt the interaction between TRIP12 and target proteins. Mediates ubiquitination of ASXL1: following binding to N(6)-methyladenosine methylated DNA, ASXL1 is ubiquitinated by TRIP12, leading to its degradation and subsequent inactivation of the PR-DUB complex. Specifically assembles 'Lys-29'-linked ubiquitin chains and acts as a branching factor by adding 'Lys-29'-linked conjugates onto 'Lys-48'-linked chains, thereby forming 'Lys-29/Lys-48'-branched ubiquitin chains that accelerate proteasomal degradation of target proteins. Mediates ubiquitination of OTUD5 in cooperation with the 'Lys-48'-specific E3 ligase UBR5, resulting in assembly of 'Lys-29/Lys-48'-branched ubiquitin chains on OTUD5 and its proteasomal degradation; TRIP12-OTUD5 antagonism regulates TNF-induced NF-kappa-B signaling. Acts as a ubiquitin chain elongation factor that cooperates with CUL3-KEAP1 to ensure robust ubiquitination and proteasomal degradation of NFE2L2/NRF2, thereby accelerating silencing of the oxidative stress response once reactive oxygen species (ROS) have been cleared. Mediates ubiquitination of POLB via atypical 'Lys-27'-linked and mixed ubiquitin chains in a BER complex-dependent manner, controlling cellular POLB levels and chromatin loading; thereby acts as a regulator of DNA repair pathway choice by promoting base excision repair (BER) over double-strand break (DSB) repair at complex DNA lesion sites. Mediates ubiquitination of FZD9, targeting it for lysosomal degradation and reducing FZD9 surface expression, thereby attenuating WNT9A/FZD9B signaling and influencing hematopoietic stem cell proliferation.
  Evidence for the pathway: by similarity
Member: Short transient receptor potential channel 4-associated protein, gene Trpc4ap, UniProt Q9JLV2
  Location: Cytoplasm, perinuclear region
  Function: Substrate-recognition component of a DCX (DDB1-CUL4-X-box) E3 ubiquitin-protein ligase complex required for cell cycle control. The DCX(TRPC4AP) complex specifically mediates the polyubiquitination and subsequent degradation of MYC as part of the DesCEND (destruction via C-end degrons) pathway. The DesCEND (destruction via C-end degrons) pathway recognizes a C-degron located at the extreme C terminus of target proteins, leading to their ubiquitination and degradation. The DCX(TRPC4AP) complex specifically recognizes proteins with an arginine at the minus 3 position (R-3 motif) at the C-terminus, such as MYC, leading to their ubiquitination and degradation (By similarity). Also participates in the activation of NFKB1 in response to ligation of TNFRSF1A, possibly by linking TNFRSF1A to the IKK signalosome (PubMed:14585990). Involved in JNK activation via its interaction with TRAF2 (PubMed:16876162). Also involved in elevation of endoplasmic reticulum Ca(2+) storage reduction in response to CHRM1 (PubMed:20458742).
  Evidence for the pathway: by similarity
Member: E3 ubiquitin-protein ligase TTC3, gene Ttc3, UniProt O88196, EC 2.3.2.27
  S-ubiquitinyl-[E2 ubiquitin-conjugating enzyme]-L-cysteine + [acceptor protein]-L-lysine = [E2 ubiquitin-conjugating enzyme]-L-cysteine + N(6)-ubiquitinyl-[acceptor protein]-L-lysine.
  Location: Nucleus. Cytoplasm. Golgi apparatus
  Evidence for the pathway: by similarity
Member: Tubby-related protein 4, gene Tulp4, UniProt Q9JIL5
  Location: Cytoplasm
  Function: May be a substrate-recognition component of a SCF-like ECS (Elongin-Cullin-SOCS-box protein) E3 ubiquitin ligase complex which mediates the ubiquitination and subsequent proteasomal degradation of target proteins.
Member: Ubiquitin-like modifier-activating enzyme 1, gene Uba1, UniProt Q02053, EC 6.2.1.45
  ATP + ubiquitin + [E1 ubiquitin-activating enzyme]-L-cysteine = AMP + diphosphate + S-ubiquitinyl-[E1 ubiquitin-activating enzyme]-L-cysteine.
  Location: Cytoplasm. Mitochondrion. Nucleus
  Evidence for the pathway: curator inference (PMID:1511901)
Member: Ubiquitin-like modifier-activating enzyme 1 Y, gene Uba1y, UniProt P31254, EC 6.2.1.45
  ATP + ubiquitin + [E1 ubiquitin-activating enzyme]-L-cysteine = AMP + diphosphate + S-ubiquitinyl-[E1 ubiquitin-activating enzyme]-L-cysteine.
  Function: Activates ubiquitin by first adenylating its C-terminal glycine residue with ATP, and thereafter linking this residue to the side chain of a cysteine residue in E1, yielding a ubiquitin-E1 thioester and free AMP (By similarity). The Y chromosome form could be involved in the survival and proliferation of differentiating spermatogonia.
  Evidence for the pathway: by similarity
Member: Ubiquitin-like modifier-activating enzyme 6, gene Uba6, UniProt Q8C7R4, EC 6.2.1.45
  ATP + ubiquitin + [E1 ubiquitin-activating enzyme]-L-cysteine = AMP + diphosphate + S-ubiquitinyl-[E1 ubiquitin-activating enzyme]-L-cysteine.
  Evidence for the pathway: by similarity
Member: Ubiquitin-like modifier-activating enzyme 7, gene Uba7, UniProt Q9DBK7, EC 6.2.1.-
  Location: Cytoplasm. Nucleus
  Function: E1-activating enzyme that catalyzes the covalent conjugation of the ubiquitin-like protein product of ISG15 to additional interferons stimulated proteins (ISGs) as well as other cellular proteins such as P53 in a process termed protein ISGylation. Plays an essential role in antiviral immunity together with ISG15 by restricting the replication of many viruses including rabies virus, influenza virus, sindbis virus or rotavirus (PubMed:19004958, PubMed:31974171).
  Evidence for the pathway: by similarity
Member: Ubiquitin-associated domain-containing protein 1, gene Ubac1, UniProt Q8VDI7
  Location: Cytoplasm
  Function: Non-catalytic component of the KPC complex, a E3 ubiquitin-protein ligase complex that mediates polyubiquitination of target proteins, such as CDKN1B and NFKB1. The KPC complex catalyzes polyubiquitination and proteasome-mediated degradation of CDKN1B during G1 phase of the cell cycle. The KPC complex also acts as a key regulator of the NF-kappa-B signaling by promoting maturation of the NFKB1 component of NF-kappa-B by catalyzing ubiquitination of the NFKB1 p105 precursor. Within the KPC complex, UBAC1 acts as an adapter that promotes the transfer of target proteins that have been polyubiquitinated by RNF123/KPC1 to the 26S proteasome.
  Evidence for the pathway: by similarity
Member: Ubiquitin-conjugating enzyme E2 A, gene Ube2a, UniProt Q9Z255, EC 2.3.2.23
  S-ubiquitinyl-[E1 ubiquitin-activating enzyme]-L-cysteine + [E2 ubiquitin-conjugating enzyme]-L-cysteine = [E1 ubiquitin-activating enzyme]-L-cysteine + S-ubiquitinyl-[E2 ubiquitin-conjugating enzyme]-L-cysteine.
  Location: Late endosome. Lysosome
  Function: E2 ubiquitin-conjugating enzyme that accepts ubiquitin from the ubiquitin-activating enzyme E1 and transfers it to a E3 ubiquitin-protein ligase (By similarity). In vitro catalyzes 'Lys-11', as well as 'Lys-48'-linked polyubiquitination (By similarity). Together with the E3 enzyme BRE1 (RNF20 and/or RNF40), plays a role in transcription regulation by catalyzing the monoubiquitination of histone H2B at 'Lys-120' to form H2BK120ub1 (By similarity). H2BK120ub1 gives a specific tag for epigenetic transcriptional activation, elongation by RNA polymerase II, telomeric silencing, and is also a prerequisite for H3K4me and H3K79me formation (By similarity). Involved in mitophagy by acting as a E2 ubiquitin-conjugating enzyme for PRKN (PubMed:23685073). In association with the E3 enzyme UBR4, is involved in N-end rule-dependent protein degradation (By similarity). In association with the E3 ubiquitin-protein ligase complex SIFI, inhibits the mitochondrial stress response by acting as a E2 ubiquitin-conjugating enzyme for UBR4 and KCMF1 (By similarity).
  Evidence for the pathway: by sequence model
Member: Ubiquitin-conjugating enzyme E2 B, gene Ube2b, UniProt P63147, EC 2.3.2.23
  S-ubiquitinyl-[E1 ubiquitin-activating enzyme]-L-cysteine + [E2 ubiquitin-conjugating enzyme]-L-cysteine = [E1 ubiquitin-activating enzyme]-L-cysteine + S-ubiquitinyl-[E2 ubiquitin-conjugating enzyme]-L-cysteine. PMID:14585983
  Location: Cell membrane. Nucleus
  Function: E2 ubiquitin-conjugating enzyme that accepts ubiquitin from the ubiquitin-activating enzyme E1 and transfers it to a E3 ubiquitin-protein ligase (PubMed:14585983). In vitro catalyzes 'Lys-11'-, as well as 'Lys-48'- and 'Lys-63'-linked polyubiquitination (By similarity). Together with the E3 enzyme BRE1 (RNF20 and/or RNF40), plays a role in transcription regulation by catalyzing the monoubiquitination of histone H2B at 'Lys-120' to form H2BK120ub1 (By similarity). H2BK120ub1 gives a specific tag for epigenetic transcriptional activation, elongation by RNA polymerase II, telomeric silencing, and is also a prerequisite for H3K4me and H3K79me formation (By similarity). May play a role in DNA repair (By similarity). Associates to the E3 ligase RAD18 to form the UBE2B-RAD18 ubiquitin ligase complex involved in mono-ubiquitination of DNA-associated PCNA on 'Lys-164' (By similarity). In association with the E3 enzyme UBR4, is involved in N-end rule-dependent protein degradation (By similarity). May be involved in neurite outgrowth (By similarity).
  Evidence for the pathway: by similarity
Member: Ubiquitin-conjugating enzyme E2 C, gene Ube2c, UniProt Q9D1C1, EC 2.3.2.23, 2.3.2.24
  S-ubiquitinyl-[E1 ubiquitin-activating enzyme]-L-cysteine + [E2 ubiquitin-conjugating enzyme]-L-cysteine = [E1 ubiquitin-activating enzyme]-L-cysteine + S-ubiquitinyl-[E2 ubiquitin-conjugating enzyme]-L-cysteine.
  S-ubiquitinyl-[E1 ubiquitin-activating enzyme]-L-cysteine + [acceptor protein]-L-lysine = [E1 ubiquitin-activating enzyme]-L-cysteine + N(6)-monoubiquitinyl-[acceptor protein]-L-lysine.
  Evidence for the pathway: by sequence model
Member: Ubiquitin-conjugating enzyme E2 D1, gene Ube2d1, UniProt P61080, EC 2.3.2.23, 2.3.2.24
  S-ubiquitinyl-[E1 ubiquitin-activating enzyme]-L-cysteine + [E2 ubiquitin-conjugating enzyme]-L-cysteine = [E1 ubiquitin-activating enzyme]-L-cysteine + S-ubiquitinyl-[E2 ubiquitin-conjugating enzyme]-L-cysteine.
  S-ubiquitinyl-[E1 ubiquitin-activating enzyme]-L-cysteine + [acceptor protein]-L-lysine = [E1 ubiquitin-activating enzyme]-L-cysteine + N(6)-monoubiquitinyl-[acceptor protein]-L-lysine.
  Location: Cytoplasm
  Function: Accepts ubiquitin from the E1 complex and catalyzes its covalent attachment to other proteins. In vitro catalyzes 'Lys-48'-linked polyubiquitination. Mediates the selective degradation of short-lived and abnormal proteins. Functions in the E6/E6-AP-induced ubiquitination of p53/TP53. Mediates ubiquitination of PEX5 and auto-ubiquitination of STUB1, TRAF6 and TRIM63/MURF1. Ubiquitinates STUB1-associated HSP90AB1 in vitro. Lacks inherent specificity for any particular lysine residue of ubiquitin. Essential for viral activation of IRF3. Mediates polyubiquitination of CYP3A4.
  Evidence for the pathway: by sequence model
Member: Ubiquitin-conjugating enzyme E2 D2, gene Ube2d2, UniProt P62838, EC 2.3.2.23, 2.3.2.24
  S-ubiquitinyl-[E1 ubiquitin-activating enzyme]-L-cysteine + [E2 ubiquitin-conjugating enzyme]-L-cysteine = [E1 ubiquitin-activating enzyme]-L-cysteine + S-ubiquitinyl-[E2 ubiquitin-conjugating enzyme]-L-cysteine.
  S-ubiquitinyl-[E1 ubiquitin-activating enzyme]-L-cysteine + [acceptor protein]-L-lysine = [E1 ubiquitin-activating enzyme]-L-cysteine + N(6)-monoubiquitinyl-[acceptor protein]-L-lysine.
  Function: E2 ubiquitin-conjugating enzyme that accepts ubiquitin from the ubiquitin-activating enzyme E1 and transfers it to a E3 ubiquitin-protein ligase. Catalyzes 'Lys-48'-linked polyubiquitination. Mediates the selective degradation of short-lived and abnormal proteins. Functions in the E6/E6-AP-induced ubiquitination of p53/TP53. Mediates ubiquitination of PEX5 and SQSTM1 and autoubiquitination of STUB1 and TRAF6. Involved in the signal-induced conjugation and subsequent degradation of NFKBIA, FBXW2-mediated GCM1 ubiquitination and degradation, MDM2-dependent degradation of p53/TP53 and the activation of MAVS in the mitochondria by RIGI in response to viral infection. Essential for viral activation of IRF3.
  Evidence for the pathway: by sequence model
Member: Ubiquitin-conjugating enzyme E2 D2B, gene Ube2d2b, UniProt Q6ZWY6, EC 2.3.2.23
  S-ubiquitinyl-[E1 ubiquitin-activating enzyme]-L-cysteine + [E2 ubiquitin-conjugating enzyme]-L-cysteine = [E1 ubiquitin-activating enzyme]-L-cysteine + S-ubiquitinyl-[E2 ubiquitin-conjugating enzyme]-L-cysteine.
  Evidence for the pathway: by sequence model
Member: Ubiquitin-conjugating enzyme E2 D3, gene Ube2d3, UniProt P61079, EC 2.3.2.23, 2.3.2.24
  S-ubiquitinyl-[E1 ubiquitin-activating enzyme]-L-cysteine + [E2 ubiquitin-conjugating enzyme]-L-cysteine = [E1 ubiquitin-activating enzyme]-L-cysteine + S-ubiquitinyl-[E2 ubiquitin-conjugating enzyme]-L-cysteine.
  S-ubiquitinyl-[E1 ubiquitin-activating enzyme]-L-cysteine + [acceptor protein]-L-lysine = [E1 ubiquitin-activating enzyme]-L-cysteine + N(6)-monoubiquitinyl-[acceptor protein]-L-lysine.
  Regulation: In oocytes and preimplantation embryos, E2 ubiquitin-protein transferase activity is inhibited by cytoplasmic lattices, which trap UBE2D3 in a compact autoinhibited conformation.
  Location: Cell membrane; Peripheral membrane protein. Endosome membrane; Peripheral membrane protein
  Function: Accepts ubiquitin from the E1 complex and catalyzes its covalent attachment to other proteins. In vitro catalyzes 'Lys-11'-, as well as 'Lys-48'-linked polyubiquitination. Cooperates with the E2 CDC34 and the SCF(FBXW11) E3 ligase complex for the polyubiquitination of NFKBIA leading to its subsequent proteasomal degradation. Acts as an initiator E2, priming the phosphorylated NFKBIA target at positions 'Lys-21' and/or 'Lys-22' with a monoubiquitin. Ubiquitin chain elongation is then performed by CDC34, building ubiquitin chains from the UBE2D3-primed NFKBIA-linked ubiquitin. Also acts as an initiator E2, in conjunction with RNF8, for the priming of PCNA. Monoubiquitination of PCNA, and its subsequent polyubiquitination, are essential events in the operation of the DNA damage tolerance (DDT) pathway that is activated after DNA damage caused by UV or chemical agents during S-phase. Associates with the BRCA1/BARD1 E3 ligase complex to perform ubiquitination at DNA damage sites following ionizing radiation leading to DNA repair. Targets DAPK3 for ubiquitination which influences promyelocytic leukemia protein nuclear body (PML-NB) formation in the nucleus. In conjunction with the MDM2 and TOPORS E3 ligases, functions ubiquitination of p53/TP53. In conjunction with the CBL E3 ligase, targets EGFR for polyubiquitination at the plasma membrane as well as during its internalization and transport on endosomes. In conjunction with the STUB1 E3 quality control E3 ligase, ubiquitinates unfolded proteins to catalyze their immediate destruction. Together with RNF135, catalyzes the viral RNA-dependent 'Lys-63'-linked polyubiquitination of RIGI to activate the downstream signaling pathway that leads to interferon beta production. Together with ZNF598, catalyzes ubiquitination of 40S ribosomal proteins in response to ribosome collisions. In cooperation with the GATOR2 complex, catalyzes 'Lys-6'-linked ubiquitination of NPRL2.
  Evidence for the pathway: by sequence model
Member: Ubiquitin-conjugating enzyme E2 E1, gene Ube2e1, UniProt P52482, EC 2.3.2.23, 2.3.2.24
  S-ubiquitinyl-[E1 ubiquitin-activating enzyme]-L-cysteine + [E2 ubiquitin-conjugating enzyme]-L-cysteine = [E1 ubiquitin-activating enzyme]-L-cysteine + S-ubiquitinyl-[E2 ubiquitin-conjugating enzyme]-L-cysteine.
  S-ubiquitinyl-[E1 ubiquitin-activating enzyme]-L-cysteine + [acceptor protein]-L-lysine = [E1 ubiquitin-activating enzyme]-L-cysteine + N(6)-monoubiquitinyl-[acceptor protein]-L-lysine.
  Location: Nucleus
  Function: Accepts ubiquitin from the E1 complex and catalyzes its covalent attachment to other proteins. Catalyzes the covalent attachment of ISG15 to other proteins. Mediates the selective degradation of short-lived and abnormal proteins. In vitro also catalyzes 'Lys-48'-linked polyubiquitination.
  Evidence for the pathway: by sequence model
Member: Ubiquitin-conjugating enzyme E2 E2, gene Ube2e2, UniProt Q91W82, EC 2.3.2.23
  S-ubiquitinyl-[E1 ubiquitin-activating enzyme]-L-cysteine + [E2 ubiquitin-conjugating enzyme]-L-cysteine = [E1 ubiquitin-activating enzyme]-L-cysteine + S-ubiquitinyl-[E2 ubiquitin-conjugating enzyme]-L-cysteine.
  Function: Accepts ubiquitin from the E1 complex and catalyzes its covalent attachment to other proteins. In vitro catalyzes 'Lys-11'- and 'Lys-48'-, as well as 'Lys-63'-linked polyubiquitination. Catalyzes the ISGylation of influenza A virus NS1 protein.
  Evidence for the pathway: by sequence model
Member: Ubiquitin-conjugating enzyme E2 E3, gene Ube2e3, UniProt P52483, EC 2.3.2.23
  S-ubiquitinyl-[E1 ubiquitin-activating enzyme]-L-cysteine + [E2 ubiquitin-conjugating enzyme]-L-cysteine = [E1 ubiquitin-activating enzyme]-L-cysteine + S-ubiquitinyl-[E2 ubiquitin-conjugating enzyme]-L-cysteine.
  Location: Nucleus. Cytoplasm
  Function: Accepts ubiquitin from the E1 complex and catalyzes its covalent attachment to other proteins. In vitro catalyzes 'Lys-11'- and 'Lys-48'-, as well as 'Lys-63'-linked polyubiquitination (By similarity). Participates in the regulation of transepithelial sodium transport in renal cells.
  Evidence for the pathway: by sequence model
Member: Ubiquitin-conjugating enzyme E2 G1, gene Ube2g1, UniProt P62254, EC 2.3.2.23
  S-ubiquitinyl-[E1 ubiquitin-activating enzyme]-L-cysteine + [E2 ubiquitin-conjugating enzyme]-L-cysteine = [E1 ubiquitin-activating enzyme]-L-cysteine + S-ubiquitinyl-[E2 ubiquitin-conjugating enzyme]-L-cysteine.
  Evidence for the pathway: by sequence model
Member: Ubiquitin-conjugating enzyme E2 G2, gene Ube2g2, UniProt P60605, EC 2.3.2.23
  S-ubiquitinyl-[E1 ubiquitin-activating enzyme]-L-cysteine + [E2 ubiquitin-conjugating enzyme]-L-cysteine = [E1 ubiquitin-activating enzyme]-L-cysteine + S-ubiquitinyl-[E2 ubiquitin-conjugating enzyme]-L-cysteine.
  Location: Endoplasmic reticulum. Lipid droplet
  Evidence for the pathway: by sequence model
Member: Ubiquitin-conjugating enzyme E2 H, gene Ube2h, UniProt P62257, EC 2.3.2.23, 2.3.2.24
  S-ubiquitinyl-[E1 ubiquitin-activating enzyme]-L-cysteine + [E2 ubiquitin-conjugating enzyme]-L-cysteine = [E1 ubiquitin-activating enzyme]-L-cysteine + S-ubiquitinyl-[E2 ubiquitin-conjugating enzyme]-L-cysteine.
  S-ubiquitinyl-[E1 ubiquitin-activating enzyme]-L-cysteine + [acceptor protein]-L-lysine = [E1 ubiquitin-activating enzyme]-L-cysteine + N(6)-monoubiquitinyl-[acceptor protein]-L-lysine.
  Evidence for the pathway: by sequence model
Member: Ubiquitin-conjugating enzyme E2 J1, gene Ube2j1, UniProt Q9JJZ4, EC 2.3.2.23
  S-ubiquitinyl-[E1 ubiquitin-activating enzyme]-L-cysteine + [E2 ubiquitin-conjugating enzyme]-L-cysteine = [E1 ubiquitin-activating enzyme]-L-cysteine + S-ubiquitinyl-[E2 ubiquitin-conjugating enzyme]-L-cysteine.
  Location: Endoplasmic reticulum membrane; Single-pass type IV membrane protein
  Evidence for the pathway: by sequence model
